MNXR182040: quinone reductase

Reaction: 2-demethylmenaquinone-9 + H(+) + NADPH = NADP(+) + 2-demethylmenaquinol-9
Mass and charge balanced.
EC numbers: 1.6.5.2 (NAD(P)H dehydrogenase (quinone))

The same reaction in each source database:
- ModelSEED rxn36800 (quinone reductase; DT-diaphorase; NAD(P)H dehydrogenase; NAD(P)H dehydrogenase (quinone); NAD(P)H menadione reductase; NAD(P)H-quinone dehydrogenase; NAD(P)H-quinone oxidoreductase; NAD(P)H2 dehydrogenase (quinone); NAD(P)H: (quinone-acceptor)oxidoreductase; NAD(P)H: menadione oxidoreductase; NAD(P)H:(quinone-acceptor) oxidoreductase; NAD(P)H:quinone oxidoreductase; NADH-menadione reductase; NQO1; NQOR-RXN.c.metaexp.CPD-12118_CPD-9733_NADP_NADPH; QR1; dehydrogenase, reduced nicotinamide adenine dinucleotide (phosphate, quinone); diaphorase; flavoprotein NAD(P)H-quinone reductase; menadione oxidoreductase; menadione reductase; naphthoquinone reductase; p-benzoquinone reductase; phylloquinone reductase; reduced NAD(P)H dehydrogenase; reduced nicotinamide-adenine dinucleotide (phosphate) dehydrogenase; viologen accepting pyridine nucleotide oxidoreductase; vitamin K reductase; vitamin-K reductase): NADPH + H+ + DMK-9 = NADP + DMKH2-9
- ModelSEED rxn36876 (quinone reductase; DT-diaphorase; NAD(P)H dehydrogenase; NAD(P)H dehydrogenase (quinone); NAD(P)H menadione reductase; NAD(P)H-quinone dehydrogenase; NAD(P)H-quinone oxidoreductase; NAD(P)H2 dehydrogenase (quinone); NAD(P)H: (quinone-acceptor)oxidoreductase; NAD(P)H: menadione oxidoreductase; NAD(P)H:(quinone-acceptor) oxidoreductase; NAD(P)H:quinone oxidoreductase; NADH-menadione reductase; NQO1; NQOR-RXN.d.metaexp.CPD-12118_CPD-9733_NADP_NADPH; QR1; dehydrogenase, reduced nicotinamide adenine dinucleotide (phosphate, quinone); diaphorase; flavoprotein NAD(P)H-quinone reductase; menadione oxidoreductase; menadione reductase; naphthoquinone reductase; p-benzoquinone reductase; phylloquinone reductase; reduced NAD(P)H dehydrogenase; reduced nicotinamide-adenine dinucleotide (phosphate) dehydrogenase; viologen accepting pyridine nucleotide oxidoreductase; vitamin K reductase; vitamin-K reductase): NADPH + H+ + DMK-9 = NADP + DMKH2-9
